Organism: Cutibacterium acnes (strain DSM 16379 / KPA171202) (Propionibacterium acnes)

Sub-pathway: glycine from L-serine
Step 1 of 1: Serine hydroxymethyltransferase, gene glyA (PPA0369), UniProt Q6AAU3, EC 2.1.2.1
  (6R)-5,10-methylene-5,6,7,8-tetrahydrofolate + glycine + H2O = (6S)-5,6,7,8-tetrahydrofolate + L-serine [RHEA:15481]
  Cofactors: pyridoxal 5'-phosphate
  Location: Cytoplasm
  Function: Catalyzes the reversible interconversion of serine and glycine with tetrahydrofolate (THF) serving as the one-carbon carrier. This reaction serves as the major source of one-carbon groups required for the biosynthesis of purines, thymidylate, methionine, and other important biomolecules. Also exhibits THF-independent aldolase activity toward beta-hydroxyamino acids, producing glycine and aldehydes, via a retro-aldol mechanism.
  Evidence for the pathway: by sequence model

Pathway: glycine biosynthesis (amino-acid biosynthesis) in Cutibacterium acnes (strain DSM 16379 / KPA171202) (Propionibacterium acnes).
